# Transferred to 4.2.3.7
EC 4.6.1.5
Class: Lyases > Phosphorus-oxygen lyases > Phosphorus-oxygen lyases (only sub-subclass identified to date)

Comment:
- Transferred entry: pentalenene synthase. Now EC 4.2.3.7, pentalenene synthase

History:
- EC 4.6.1.5 created 1989, deleted 2000
